MNXR197517: anthocyanidin reductase [(2S)-flavan-3-ol-forming]

Reaction: pelargonidin (MNXM1369123) + 3 H(+) (MNXM1) + 2 NADPH (MNXM738702) = (+)-epiafzelechin (MNXM165243) + 2 NADP(+) (MNXM5)
Mass and charge balanced.
Compounds:
- pelargonidin (MNXM1369123; chebi:144777), C15H9O5, charge -1, SMILES [O-]C1=CC2=C([O-])C=C(O)C=C2[O+]=C1C1=CC=C(O)C=C1
- H(+) (MNXM1; mnx:PROTON), H, charge 1, SMILES [H+]
- NADPH (MNXM738702; chebi:57783), C21H26N7O17P3, charge -4, SMILES NC(=O)C1=CN([C@@H]2O[C@H](COP(=O)([O-])OP(=O)([O-])OC[C@H]3O[C@@H](N4C=NC5=C4N=CN=C5N)[C@H](OP(=O)([O-])[O-])[C@@H]3O)[C@@H](O)[C@H]2O)C=CC1
- (+)-epiafzelechin (MNXM165243; metacycM:CPD-19099), C15H14O5, charge 0, SMILES OC1=CC=C([C@@H]2OC3=C(C[C@@H]2O)C(O)=CC(O)=C3)C=C1
- NADP(+) (MNXM5; chebi:58349), C21H25N7O17P3, charge -3, SMILES NC(=O)C1=CC=C[N+]([C@@H]2O[C@H](COP(=O)([O-])OP(=O)([O-])OC[C@H]3O[C@@H](N4C=NC5=C4N=CN=C5N)[C@H](OP(=O)([O-])[O-])[C@@H]3O)[C@@H](O)[C@H]2O)=C1
EC numbers: 1.3.1.112 (anthocyanidin reductase [(2S)-flavan-3-ol-forming])

The same reaction in each source database:
- MetaCyc RXN-17721: (+)-epiafzelechin + 2 NADP+ <= pelargonidin + 2 NADPH + 3 H+
